Organism: Pseudomonas syringae pv. tomato (strain ATCC BAA-871 / DC3000)

Member: Apolipoprotein N-acyltransferase, gene lnt (PSPTO_4808), UniProt Q87VX7, EC 2.3.1.269
  N-terminal S-1,2-diacyl-sn-glyceryl-L-cysteinyl-[lipoprotein] + a glycerophospholipid = N-acyl-S-1,2-diacyl-sn-glyceryl-L-cysteinyl-[lipoprotein] + a 2-acyl-sn-glycero-3-phospholipid + H(+) [RHEA:48228]
  Location: Cell inner membrane; Multi-pass membrane protein
  Function: Catalyzes the phospholipid dependent N-acylation of the N-terminal cysteine of apolipoprotein, the last step in lipoprotein maturation.
  Evidence for the pathway: by sequence model

Pathway: lipoprotein biosynthesis (N-acyl transfer) (protein modification) in Pseudomonas syringae pv. tomato (strain ATCC BAA-871 / DC3000).
